GNAQ pathways in port-wine stain
Organism: Homo sapiens. WikiPathways WP5437.
Classified as: signaling pathway; Sturge-Weber syndrome; disease pathway; capillary disease; vascular disease; endothelial cell

Port-wine stains are caused by somatic, mosaic mutations in the GNAQ gene.  The pathogenic variant is usually a p.R183Q (c.G548A) mutation in guanine nucleotide binding protein alpha subunit q (GNAQ), primarily expressed in endothelial cells.  This pathway shows predicted downstream targets of GNAQ that have been implicated in cell proliferation and survival, which leads to angiogenesis and capillary overgrowth.

The resulting capillary malformation (CM) causes visibly pink, dark red, or purple discoloration of skin. Such "port wine stain" (PWS) of the skin is usually apparent at birth.  It has a prevalence of 3-5 children per 1000 live births.  PWS lesions, also known as nevus flammeus, are permanent but treatable by laser and topical therapies.  In approximately 1 in 50,000 newborns, PWS is associated with Sturge-Weber syndrome (SWS), a more serious condition that has symptoms including glaucoma, seizures, and developmental delay.

This diagram is based on figure 2 in Van Trigt et al. (2022).

Steps of the pathway (the order is not curated; it follows the arrows of the diagram):
1. GNAQ {GDP} leads to GNAQ {GTP}
2. GNAQ {GTP} stimulates PI3K (PIK3CA)
3. GNAQ {GTP} stimulates PLC
4. GNAQ {GTP} stimulates TRIO
5. PI3K (PIK3CA) leads to PIP2
6. PIP2 leads to PIP3
7. PIP3 leads to PDPK1 (PDK1)
8. PDPK1 (PDK1) leads to AKT (AKT1)
9. AKT (AKT1) leads to MTOR
10. MTOR leads to [Proliferation and survival] [nucleus]
11. PLC leads to PKC
12. PKC leads to RAF1
13. PKC leads to NFKB1
14. RAF1 leads to MEK (MAP2K1, MAP2K2, MAP2K3, MAP2K4, MAP2K5, MAP2K6, MAP2K7)
15. MEK (MAP2K1, MAP2K2, MAP2K3, MAP2K4, MAP2K5, MAP2K6, MAP2K7) leads to ERK (MAPK1, MAPK3)
16. ERK (MAPK1, MAPK3) leads to [Proliferation and survival] [nucleus]
17. NFKB1 leads to [Proliferation and survival] [nucleus]
18. TRIO leads to (RHOA, RAC1)
19. (RHOA, RAC1) leads to (AMOT, YAP1)
20. (AMOT, YAP1) leads to (YAP1, AMOT)
21. (YAP1, AMOT) leads to [Proliferation and survival] [nucleus]

Gene products (21): GNAQ, PIK3CA, TRIO, PDK1, AKT1, MTOR, NFKB1, RAF1, MAP2K1, MAPK1, RHOA, RAC1, AMOT, YAP1, MAP2K2, MAP2K3, MAP2K4, MAP2K5, MAP2K6, MAP2K7, MAPK3

Small molecules: PIP2, PIP3

Linked pathways: Proliferation and survival
Diagram labels: Endothelial cell; G actin; F actin; Nucleus
Notes on components:
- PLC: PLC is a family of genes. The pathway diagram in the publication says "PLC". The publication text refers to PLC-gamma and PLC-beta, each of which is also a smaller gene family. Literature notes: "There are a variety of well-defined downstream targets of G proteins, although their role in PWB is not understood. GNAQ in particular can stimulate the phospholipase C β (PLC-β) isoforms..." "The exact mechanisms leading to hypertrophy and nodularity are not characterized, but Yin et al. (2017) identify upregulation of PP2A, DAG, and activation of PI3K, PKCα, PDPK1, and PLCγ in the patient tissue."
- MAP2K1: "MEK" is an general enzyme that can be encoded by any of 7 genes, per Wikipedia: MAP2K1 (a.k.a. MEK1) MAP2K2 (a.k.a. MEK2) MAP2K3 (a.k.a. MKK3) MAP2K4 (a.k.a. MKK4) MAP2K5 (a.k.a. MKK5) MAP2K6 (a.k.a. MKK6) MAP2K7 (a.k.a. MKK7) Literature notes: "No specific YAP inhibitors are currently in clinical use, however, Truong et al. demonstrated that combined therapy with trametinib MEK1/2 inhibition and the lysosome inhibitor chloroquine increased cytotoxicity while indirectly decreasing YAP nuclear localization and transcriptional activity (Feng et al., 2019; Truong et al., 2020). Other groups have proposed GNAQ overactivation of ERK1/2 or MEK1/2 as a driver of UM, but inhibitors of this pathway alone are typically insufficient to stop progression and the degree of MAPK activation is widely heterogeneous within tumor sites"
- MAPK1: Literature notes: "No specific YAP inhibitors are currently in clinical use, however, Truong et al. demonstrated that combined therapy with trametinib MEK1/2 inhibition and the lysosome inhibitor chloroquine increased cytotoxicity while indirectly decreasing YAP nuclear localization and transcriptional activity (Feng et al., 2019; Truong et al., 2020). Other groups have proposed GNAQ overactivation of ERK1/2 or MEK1/2 as a driver of UM, but inhibitors of this pathway alone are typically insufficient to stop progression and the degree of MAPK activation is widely heterogeneous within tumor sites"
- RHOA: https://doi.org/10.3390/cancers14133066 notes: "Feng et al. demonstrated that the GNAQ oncogene is able to control the Hippo pathway through a cytoplasmic protein tyrosine kinase called focal adhesion kinase (FAK). They detailed that Gαq activates FAK through a non-canonical TRIO-RhoA signalling pathway"
- MAP2K2: "MEK" is an general enzyme that can be encoded by any of 7 genes, per Wikipedia: MAP2K1 (a.k.a. MEK1) MAP2K2 (a.k.a. MEK2) MAP2K3 (a.k.a. MKK3) MAP2K4 (a.k.a. MKK4) MAP2K5 (a.k.a. MKK5) MAP2K6 (a.k.a. MKK6) MAP2K7 (a.k.a. MKK7) Literature notes: "No specific YAP inhibitors are currently in clinical use, however, Truong et al. demonstrated that combined therapy with trametinib MEK1/2 inhibition and the lysosome inhibitor chloroquine increased cytotoxicity while indirectly decreasing YAP nuclear localization and transcriptional activity (Feng et al., 2019; Truong et al., 2020). Other groups have proposed GNAQ overactivation of ERK1/2 or MEK1/2 as a driver of UM, but inhibitors of this pathway alone are typically insufficient to stop progression and the degree of MAPK activation is widely heterogeneous within tumor sites"
- MAP2K3: "MEK" is an general enzyme that can be encoded by any of 7 genes, per Wikipedia: MAP2K1 (a.k.a. MEK1) MAP2K2 (a.k.a. MEK2) MAP2K3 (a.k.a. MKK3) MAP2K4 (a.k.a. MKK4) MAP2K5 (a.k.a. MKK5) MAP2K6 (a.k.a. MKK6) MAP2K7 (a.k.a. MKK7) Literature notes: "No specific YAP inhibitors are currently in clinical use, however, Truong et al. demonstrated that combined therapy with trametinib MEK1/2 inhibition and the lysosome inhibitor chloroquine increased cytotoxicity while indirectly decreasing YAP nuclear localization and transcriptional activity (Feng et al., 2019; Truong et al., 2020). Other groups have proposed GNAQ overactivation of ERK1/2 or MEK1/2 as a driver of UM, but inhibitors of this pathway alone are typically insufficient to stop progression and the degree of MAPK activation is widely heterogeneous within tumor sites"
- MAP2K4: "MEK" is an general enzyme that can be encoded by any of 7 genes, per Wikipedia: MAP2K1 (a.k.a. MEK1) MAP2K2 (a.k.a. MEK2) MAP2K3 (a.k.a. MKK3) MAP2K4 (a.k.a. MKK4) MAP2K5 (a.k.a. MKK5) MAP2K6 (a.k.a. MKK6) MAP2K7 (a.k.a. MKK7) Literature notes: "No specific YAP inhibitors are currently in clinical use, however, Truong et al. demonstrated that combined therapy with trametinib MEK1/2 inhibition and the lysosome inhibitor chloroquine increased cytotoxicity while indirectly decreasing YAP nuclear localization and transcriptional activity (Feng et al., 2019; Truong et al., 2020). Other groups have proposed GNAQ overactivation of ERK1/2 or MEK1/2 as a driver of UM, but inhibitors of this pathway alone are typically insufficient to stop progression and the degree of MAPK activation is widely heterogeneous within tumor sites"
- MAP2K5: "MEK" is an general enzyme that can be encoded by any of 7 genes, per Wikipedia: MAP2K1 (a.k.a. MEK1) MAP2K2 (a.k.a. MEK2) MAP2K3 (a.k.a. MKK3) MAP2K4 (a.k.a. MKK4) MAP2K5 (a.k.a. MKK5) MAP2K6 (a.k.a. MKK6) MAP2K7 (a.k.a. MKK7) Literature notes: "No specific YAP inhibitors are currently in clinical use, however, Truong et al. demonstrated that combined therapy with trametinib MEK1/2 inhibition and the lysosome inhibitor chloroquine increased cytotoxicity while indirectly decreasing YAP nuclear localization and transcriptional activity (Feng et al., 2019; Truong et al., 2020). Other groups have proposed GNAQ overactivation of ERK1/2 or MEK1/2 as a driver of UM, but inhibitors of this pathway alone are typically insufficient to stop progression and the degree of MAPK activation is widely heterogeneous within tumor sites"
- MAP2K6: "MEK" is an general enzyme that can be encoded by any of 7 genes, per Wikipedia: MAP2K1 (a.k.a. MEK1) MAP2K2 (a.k.a. MEK2) MAP2K3 (a.k.a. MKK3) MAP2K4 (a.k.a. MKK4) MAP2K5 (a.k.a. MKK5) MAP2K6 (a.k.a. MKK6) MAP2K7 (a.k.a. MKK7) Literature notes: "No specific YAP inhibitors are currently in clinical use, however, Truong et al. demonstrated that combined therapy with trametinib MEK1/2 inhibition and the lysosome inhibitor chloroquine increased cytotoxicity while indirectly decreasing YAP nuclear localization and transcriptional activity (Feng et al., 2019; Truong et al., 2020). Other groups have proposed GNAQ overactivation of ERK1/2 or MEK1/2 as a driver of UM, but inhibitors of this pathway alone are typically insufficient to stop progression and the degree of MAPK activation is widely heterogeneous within tumor sites"
- MAP2K7: "MEK" is an general enzyme that can be encoded by any of 7 genes, per Wikipedia: MAP2K1 (a.k.a. MEK1) MAP2K2 (a.k.a. MEK2) MAP2K3 (a.k.a. MKK3) MAP2K4 (a.k.a. MKK4) MAP2K5 (a.k.a. MKK5) MAP2K6 (a.k.a. MKK6) MAP2K7 (a.k.a. MKK7) Literature notes: "No specific YAP inhibitors are currently in clinical use, however, Truong et al. demonstrated that combined therapy with trametinib MEK1/2 inhibition and the lysosome inhibitor chloroquine increased cytotoxicity while indirectly decreasing YAP nuclear localization and transcriptional activity (Feng et al., 2019; Truong et al., 2020). Other groups have proposed GNAQ overactivation of ERK1/2 or MEK1/2 as a driver of UM, but inhibitors of this pathway alone are typically insufficient to stop progression and the degree of MAPK activation is widely heterogeneous within tumor sites"
- MAPK3: Literature notes: "No specific YAP inhibitors are currently in clinical use, however, Truong et al. demonstrated that combined therapy with trametinib MEK1/2 inhibition and the lysosome inhibitor chloroquine increased cytotoxicity while indirectly decreasing YAP nuclear localization and transcriptional activity (Feng et al., 2019; Truong et al., 2020). Other groups have proposed GNAQ overactivation of ERK1/2 or MEK1/2 as a driver of UM, but inhibitors of this pathway alone are typically insufficient to stop progression and the degree of MAPK activation is widely heterogeneous within tumor sites"
References:
- William K. Van Trigt et al. (2022) GNAQ mutations drive port wine birthmark-associated Sturge-Weber syndrome: A review of pathobiology, therapies, and current models Frontiers in Human Neuroscience. PMID 36405075